Stau1 (MGI:MGI:1338864)
Organism: Mus musculus
Type: Gene Ontology causal activity model

Annotated activities:
- Stau1 has RNA binding [direct assay: PMID 12843282]
- Stau1 acts causally upstream of or within intracellular mRNA localization [direct assay: PMID 12843282]
- Stau1 has protein binding; input Casc3 [physical interaction: PMID 12843282]
Other statements:
- Stau1 (part of ribonucleoprotein complex) [direct assay: PMID 12843282]